A KEGG ortholog group

## Pathways
  Virion - Bacteriophages T4 and T7 (map03259)

## Functional classification
  KEGG Orthology (KO) > Brite Hierarchies > Viral protein families > Viral proteins
  Enzymes > 6. Ligases > 6.5  Forming phosphoric-ester bonds > 6.5.1  Ligases that form phosphoric-ester bonds (only sub-subclass identified to date) > 6.5.1.1  DNA ligase (ATP)
  Viral proteins > dsDNA viruses (phages) > Escherichia phage

The ortholog described above: Straboviridae DNA ligase
KEGG ortholog K18951
Symbol: gp30
EC: 6.5.1.1

## Cross-references
  GO: 0003910

## References
  Bullard DR and Bowater RP. Direct comparison of nick-joining activity of the nucleic acid ligases from bacteriophage T4. Biochem J 398:135-44 (2006) doi:10.1042/BJ20060313
